Possible Homo sapiens genes, matched automatically to the figure's text: JAK2, STAT5B, GHR, FOXO1B

Paper: PMC7202972
Pathway figure: Sex steroid hormones differentially regulate CYP2D in female wild-type and CYP2D6-humanized mice
